EPHA5 (Homo sapiens): relations recorded in PhosphoSitePlus

EPHA5 controls phosphorylation of GLO1 [PMID 34838714].